MNXR160667: Transport of PheSerTrp, Extracellular

Reaction: PMF (MNXM01) [side 1] + Phenylalanyl-Seryl-Tryptophan (MNXM744842) [side 1] = PMF (MNXM01) [side 2] + Phenylalanyl-Seryl-Tryptophan (MNXM744842) [side 2]
Mass and charge balanced. Transport between compartments.

The same reaction in each source database:
- BiGG PHESERTRPt (Transport of PheSerTrp, Extracellular): H+ [cytosol] + Phenylalanyl-Seryl-Tryptophan [cytosol] = H+ [extracellular] + Phenylalanyl-Seryl-Tryptophan [extracellular]
- VMH PHESERTRPt: h [extracellular] + Phenylalanyl-Seryl-Tryptophan [extracellular] => h [cytosol] + Phenylalanyl-Seryl-Tryptophan [cytosol]
